MOGAT3 (2-acylglycerol O-acyltransferase 3, Q86VF5), Homo sapiens

Lipid metabolism enzyme curated in SwissLipids (SLP:000000307). Curated reactions: 7.

- 2-(9Z)-octadecenoylglycerol + (9Z)-octadecenoyl-CoA => 1,2-di-(9Z-octadecenoyl)-sn-glycerol + CoA [RHEA:37912]
- 2-(9Z)-octadecenoylglycerol + hexadecanoyl-CoA => CoA + 1-hexadecanoyl-2-(9Z-octadecenoyl)-sn-glycerol [RHEA:38072]
- (9Z)-octadecenoyl-CoA + 1,2-di-(9Z-octadecenoyl)-sn-glycerol => 1,2,3-tri-(9Z-octadecenoyl)-sn-glycerol + CoA [RHEA:38220]
- 1-hexadecanoyl-2-(9Z-octadecenoyl)-sn-glycerol + hexadecanoyl-CoA => CoA + 1,3-dihexadecanoyl-2-(9Z-octadecenoyl)-sn-glycerol [RHEA:38300]
- 1 1-O-(9Z-octadecenyl)-glycerol + 1 (9Z)-octadecenoyl-CoA => 1 1-O-(9Z-octadecenyl)-mono-(9Z-octadecenoyl)-glycerol + 1 CoA [RHEA:55341]
- 1 1-O-(9Z-octadecenyl)-mono-(9Z-octadecenoyl)-glycerol + 1 (9Z)-octadecenoyl-CoA => 1 CoA + 1 1-O-(9Z-octadecenyl)-2,3-di-(9Z-octadecenoyl)glycerol [RHEA:55345]
- all-trans-retinol + hexadecanoyl-CoA => all-trans-retinyl palmitate + CoA [RHEA:38176]